Pathway: peptidoglycan biosynthesis
Organism: Persephonella marina (strain DSM 14350 / EX-H1)

Class: Cell wall biogenesis

Member: UDP-N-acetylmuramate--L-alanine ligase, gene murC (PERMA_0941), UniProt C0QPY2, EC 6.3.2.8
  UDP-N-acetyl-alpha-D-muramate + L-alanine + ATP = UDP-N-acetyl-alpha-D-muramoyl-L-alanine + ADP + phosphate + H(+) [RHEA:23372]
  Location: Cytoplasm
  Function: Cell wall formation.
  Evidence for the pathway: by sequence model
Member: Glutamate racemase, gene murI (PERMA_0995), UniProt C0QQ35, EC 5.1.1.3
  L-glutamate = D-glutamate [RHEA:12813]
  Function: Provides the (R)-glutamate required for cell wall biosynthesis.
  Evidence for the pathway: by sequence model
